# LSN2463359
Type: synthetic organic

Targets:
- mGlu5 receptor [GRM5] (allosteric modulator, positive; pEC50 7.5; human; PMID 22884720)
- mGlu5 receptor [Grm5] (allosteric modulator, positive; pEC50 7.6; rat; PMID 22884720)
- mGlu5 receptor [Grm5] (allosteric modulator, positive; pKi 6.4; rat; PMID 22884720)